Organism: Roseobacter denitrificans (strain ATCC 33942 / OCh 114) (Erythrobacter sp. (strain OCh 114)) (Roseobacter denitrificans)

Member: Bifunctional protein GlmU, gene glmU (RD1_3304), UniProt Q163N8, EC 2.7.7.23, 2.3.1.157
  alpha-D-glucosamine 1-phosphate + acetyl-CoA = N-acetyl-alpha-D-glucosamine 1-phosphate + CoA + H(+) [RHEA:13725]
  N-acetyl-alpha-D-glucosamine 1-phosphate + UTP + H(+) = UDP-N-acetyl-alpha-D-glucosamine + diphosphate [RHEA:13509]
  Cofactors: Mg(2+)
  Location: Cytoplasm
  Evidence for the pathway: by sequence model

Pathway: LPS lipid A biosynthesis (bacterial outer membrane biogenesis) in Roseobacter denitrificans (strain ATCC 33942 / OCh 114) (Erythrobacter sp. (strain OCh 114)) (Roseobacter denitrificans).
